Induction of type I IFNs and ISGs by influenza virus
The Role of Type I IFNs in Influenza: Antiviral Superheroes or Immunopathogenic Villains?. Wenxin Wu, et al. J Innate Immun. 2020 Nov;12(6):437-447. PMC7747089, F1

Induction of type I IFNs and ISGs by influenza virus. Innate immune cells, such as macrophages and lung epithelial cells, produce type I IFNs after sensing IAV genomic RNA using various PRRs. In infected and neighboring cells, type I IFN signaling activates the JAK-STAT pathway, leading to transcription of ISGs, the products of which initiate intracellular antiviral effectors that limit the spread of the viruses. IFN, interferon; ISG, IFN-stimulated gene; PRR, pattern recognition receptor; JAK, Janus kinase; STAT, signal transducer and activator of transcription; TLR, Toll-like receptor; RLR, RIG-I like helicase; NLR, nucleotide-binding domain and leucine-rich-repeat-containing protein.

Possible Homo sapiens genes, matched automatically to the figure's text: OASL, NOD2, JAK1, TYK2, CH25H, MAVS, STAT2, STAT1, MYD88, IRF1, IRF3, IRF7
